Organism: Ruegeria sp. (strain TM1040) (Silicibacter sp.)

Sub-pathway: (S)-dihydroorotate from bicarbonate
Step 3 of 3: Dihydroorotase, gene pyrC (TM1040_1776), UniProt Q1GFQ7, EC 3.5.2.3
  (S)-dihydroorotate + H2O = N-carbamoyl-L-aspartate + H(+) [RHEA:24296]
  Cofactors: Zn(2+)
  Function: Catalyzes the reversible cyclization of carbamoyl aspartate to dihydroorotate.
  Evidence for the pathway: by sequence model

Sub-pathway: UMP from orotate
Step 1 of 2: Orotate phosphoribosyltransferase, gene pyrE (TM1040_1777), UniProt Q1GFQ6, EC 2.4.2.10
  orotidine 5'-phosphate + diphosphate = orotate + 5-phospho-alpha-D-ribose 1-diphosphate [RHEA:10380]
  Cofactors: Mg(2+)
  Function: Catalyzes the transfer of a ribosyl phosphate group from 5-phosphoribose 1-diphosphate to orotate, leading to the formation of orotidine monophosphate (OMP).
  Evidence for the pathway: by sequence model

Pathway: UMP biosynthesis via de novo pathway (pyrimidine metabolism) in Ruegeria sp. (strain TM1040) (Silicibacter sp.).
